Signal transduction pathways in eukaryotic chemotaxis
The 60th Symposium of the Society of General Physiologists Chemotaxis, Invasion, and Phagocytosis: From Bacteria to Humans . Lawrence G. Palmer. J Gen Physiol. 2007 Feb;129(2):95-100. PMC2154352, Figure 2

Signal transduction pathways in eukaryotic chemotaxis. The compass component consists of G protein–coupled receptors and other upstream components that can sense spatial gradients of chemoattractant concentration. Activation of receptors leads to the generation of signals through several interacting pathways. PI3K (kinase) and PTEN (phosphatase) control the concentration of PIP3 in the membrane. These lipids help to build a scaffold of signaling molecules through interactions with PH domain–containing proteins such as PKB. Chemoattractants can also influence PKB activity through activation of the TOR2 complex. A third pathway involving phospholipase A2 is also activated by chemoattractant binding. These events control a set of coordinated changes in the actin cytoskeleton leading to polarization of the cell, increased motility, and movement toward higher attractant concentrations. Figure courtesy of Peter Devreotes, Johns Hopkins University.
